Pathway: 3-deoxy-D-manno-octulosonate biosynthesis
Organism: Escherichia coli (strain SE11)

Class: Carbohydrate biosynthesis

Sub-pathway: 3-deoxy-D-manno-octulosonate from D-ribulose 5-phosphate
Step 2 of 3: 2-dehydro-3-deoxyphosphooctonate aldolase, gene kdsA (ECSE_1265), UniProt B6I9T0, EC 2.5.1.55
  D-arabinose 5-phosphate + phosphoenolpyruvate + H2O = 3-deoxy-alpha-D-manno-2-octulosonate-8-phosphate + phosphate [RHEA:14053]
  Location: Cytoplasm
  Evidence for the pathway: by sequence model
